Pathway: triacylglycerol biosynthesis
Organism: Picosynechococcus sp. (strain ATCC 27264 / PCC 7002 / PR-6) (Agmenellum quadruplicatum)

Class: Glycerolipid metabolism

Member: Plastoquinone/plastoquinol acyltransferase, gene plsC (SYNPCC7002_A0918), UniProt P0DYI0, EC 2.3.1.20, 2.3.1.314
  an acyl-CoA + a 1,2-diacyl-sn-glycerol = a triacyl-sn-glycerol + CoA [RHEA:10868] PMID:40314852
  phytol + a fatty acyl-CoA = a fatty acid phytyl ester + CoA [RHEA:68128] PMID:40314852
  Location: Lipid droplet
  Evidence for the pathway: curator inference
